Organism: Homo sapiens
Source: CollecTRI2
Regulator class: candidate transcription cofactor
Content: signed links from curated resources and from text mining of abstracts (ExTRI2); counts in brackets are statements of an increase or a decrease

Activated targets (95):
- ABCA1 (ATP binding cassette subfamily A member 1): ExTRI2; PMID 27765770
- ABCA4 (ATP binding cassette subfamily A member 4): ExTRI2; PMID 20460432
- ABCB1 (ATP binding cassette subfamily B member 1): ExTRI2 (5 up, 0 down); PMID 20460432, 32897512, 23261525
- ABCG2 (ATP binding cassette subfamily G member 2 (JR blood group)): ExTRI2 (4 up, 0 down); PMID 27596051, 20460432, 23261525
- AKT1 (AKT serine/threonine kinase 1): ExTRI2 (2 up, 1 down); PMID 32624507, 26993775, 37493631
- AKT1S1 (AKT1 substrate 1): ExTRI2; PMID 19276681, 27412291, 30666556
- AKT2 (AKT serine/threonine kinase 2): ExTRI2; PMID 32624507
- APP (amyloid beta precursor protein): ExTRI2; PMID 27412291
- ATP2A2 (ATPase sarcoplasmic/endoplasmic reticulum Ca2+ transporting 2): ExTRI2 (2 up, 0 down); PMID 18037896, 34372689
- BCL2 (BCL2 apoptosis regulator): ExTRI2 (6 up, 1 down); PMID 25882843, 27775704, 10626893, 20203306, 15280015, 18037896, 19898770
- BCL2L1 (BCL2 like 1): ExTRI2 (3 up, 1 down); PMID 25882843, 20203306, 18037896, 19898770
- BMX (BMX non-receptor tyrosine kinase): ExTRI2; PMID 14981536
- CCL2 (C-C motif chemokine ligand 2): ExTRI2 (3 up, 0 down); PMID 28333279, 28487013
- CCND1 (cyclin D1): ExTRI2; PMID 31204915
- CCND2 (cyclin D2): ExTRI2; PMID 21669870
- CCND3 (cyclin D3): ExTRI2; PMID 21669870
- CDC25A (cell division cycle 25A): ExTRI2; PMID 11591366, 10951575, 10373478
- CDC25C (cell division cycle 25C): ExTRI2 (2 up, 0 down); PMID 30370255, 16356754
- CDK2 (cyclin dependent kinase 2): ExTRI2; PMID 25080901
- CDK4 (cyclin dependent kinase 4): ExTRI2 (3 up, 0 down); PMID 25882843, 21669870, 25080901
- CDK6 (cyclin dependent kinase 6): ExTRI2; PMID 25080901
- CDKN2A (cyclin dependent kinase inhibitor 2A): ExTRI2 (2 up, 1 down); PMID 28348080, 28394343, 29763603, 25882843
- COL1A1 (collagen type I alpha 1 chain): ExTRI2; PMID 25451079
- CXCL1 (C-X-C motif chemokine ligand 1): ExTRI2; PMID 28487013
- CXCL12 (C-X-C motif chemokine ligand 12): ExTRI2; PMID 30816332
- CXCL8 (C-X-C motif chemokine ligand 8): ExTRI2 (2 up, 0 down); PMID 28333279
- CXCR4 (C-X-C motif chemokine receptor 4): ExTRI2 (5 up, 0 down); PMID 31349016, 30816332, 19687226, 31204915, 26075720
- EIF4B (eukaryotic translation initiation factor 4B): ExTRI2; PMID 33244935
- EIF4EBP1 (eukaryotic translation initiation factor 4E binding protein 1): ExTRI2 (2 up, 0 down); PMID 32624507, 24830942, 19276681
- EOMES (eomesodermin): ExTRI2; PMID 28193872
- ERBB2 (erb-b2 receptor tyrosine kinase 2): ExTRI2 (3 up, 0 down); PMID 34267653
- EZH2 (enhancer of zeste 2 polycomb repressive complex 2 subunit): ExTRI2; PMID 27596051
- FBXO32 (F-box protein 32): ExTRI2; PMID 34435457
- FLT3 (fms related receptor tyrosine kinase 3): ExTRI2; PMID 24040307
- FOS (Fos proto-oncogene, AP-1 transcription factor subunit): ExTRI2; PMID 16470303
- FOSL1 (FOS like 1, AP-1 transcription factor subunit): ExTRI2; PMID 17643117, 19766566
- FRAT1 (FRAT regulator of Wnt signaling pathway 1): ExTRI2; PMID 9635873
- GAP43 (growth associated protein 43): ExTRI2; PMID 32624507
- GFI1 (growth factor independent 1 transcriptional repressor): ExTRI2; PMID 9635873
- GLB1 (galactosidase beta 1): ExTRI2; PMID 18467333
- GNL3 (G protein nucleolar 3): ExTRI2; PMID 25882843, 25593054
- GZMB (granzyme B): ExTRI2; PMID 34257288
- H19 (H19 imprinted maternally expressed transcript): ExTRI2; PMID 32146726
- HIF1A (hypoxia inducible factor 1 subunit alpha): ExTRI2; PMID 29084916
- HOTAIR (HOX transcript antisense RNA): ExTRI2; PMID 27167190
- HSF1 (heat shock transcription factor 1): ExTRI2; PMID 26473447
- ICAM1 (intercellular adhesion molecule 1): ExTRI2; PMID 33185705, 28333279
- ID2 (inhibitor of DNA binding 2): ExTRI2; PMID 17643117
- IFNG (interferon gamma): ExTRI2; PMID 23209281
- IL1B (interleukin 1 beta): ExTRI2 (2 up, 0 down); PMID 32698512, 28487013
- IL6 (interleukin 6): ExTRI2 (4 up, 0 down); PMID 28333279, 19911008, 28487013
- KIT (KIT proto-oncogene, receptor tyrosine kinase): ExTRI2 (4 up, 0 down); PMID 32878131, 28042518
- LDHA (lactate dehydrogenase A): ExTRI2; PMID 30349298
- MAP3K7 (mitogen-activated protein kinase kinase kinase 7): ExTRI2; PMID 21068407
- MAPK1 (mitogen-activated protein kinase 1): ExTRI2; PMID 32878131
- MCL1 (MCL1 apoptosis regulator, BCL2 family member): ExTRI2 (3 up, 1 down); PMID 27775704, 24975213, 21475253, 30017192, 19898770
- MDM2 (MDM2 proto-oncogene): ExTRI2 (2 up, 1 down); PMID 18467333, 12680209, 26993775
- MIR17HG (miR-17-92a-1 cluster host gene): ExTRI2; PMID 23749113
- MMP9 (matrix metallopeptidase 9): ExTRI2; PMID 28333279
- MTOR (mechanistic target of rapamycin kinase): ExTRI2 (2 up, 0 down); PMID 19276681, 21187426, 32391118
- MYB (MYB proto-oncogene, transcription factor): ExTRI2 (4 up, 0 down); PMID 12734436, 11080157, 15471855, 9809063, 10951575
- MYC (MYC proto-oncogene, bHLH transcription factor): ExTRI2 (17 up, 1 down); PMID 30020405, 20515470, 32897512, 35443252, 16123140, 30370255, 34625423, 30349298 and 7 more
- NANOG (Nanog homeobox): ExTRI2; PMID 32146726
- NES (nestin): ExTRI2; PMID 34681783
- NFATC1 (nuclear factor of activated T cells 1): ExTRI2 (8 up, 0 down); PMID 21068407, 11823475, 23928189, 30791224, 35167499, 31730483
- NFE2L2 (NFE2 like bZIP transcription factor 2): ExTRI2; PMID 30190422
- NLRP3 (NLR family pyrin domain containing 3): ExTRI2; PMID 32698512
- PAX7 (paired box 7): ExTRI2; PMID 34435457
- PCNA (proliferating cell nuclear antigen): ExTRI2 (2 up, 1 down); PMID 21669870, 25040935, 34681783
- PDCD1LG2 (programmed cell death 1 ligand 2): ExTRI2; PMID 33307035
- PGK1 (phosphoglycerate kinase 1): ExTRI2; PMID 30349298
- PLK1 (polo like kinase 1): ExTRI2 (2 up, 0 down); PMID 34625423, 29976560, 24771642
- POU5F1 (POU class 5 homeobox 1): ExTRI2; PMID 32146726
- PROM1 (prominin 1): ExTRI2; PMID 34681783, 30412911
- PTGS2 (prostaglandin-endoperoxide synthase 2): ExTRI2 (2 up, 0 down); PMID 26934497, 28333279
- RBMY1A1 (RNA binding motif protein Y-linked family 1 member A1): ExTRI2 (3 up, 0 down); PMID 36191855
- RELA (RELA proto-oncogene, NF-kB subunit): ExTRI2; PMID 31203114
- SKP2 (S-phase kinase associated protein 2): ExTRI2; PMID 20663873
- SNAI1 (snail family transcriptional repressor 1): ExTRI2; PMID 29472550
- SNAI2 (snail family transcriptional repressor 2): ExTRI2; PMID 29472550
- SOCS1 (suppressor of cytokine signaling 1): ExTRI2; PMID 11854514
- SOX2 (SRY-box transcription factor 2): ExTRI2; PMID 32146726
- SPP1 (secreted phosphoprotein 1): ExTRI2; PMID 22720752
- STAT3 (signal transducer and activator of transcription 3): ExTRI2 (2 up, 0 down); PMID 32624507, 28123608
- TERT (telomerase reverse transcriptase): ExTRI2; PMID 27167190
- TIAM1 (TIAM Rac1 associated GEF 1): ExTRI2; PMID 9635873
- TNFRSF25 (TNF receptor superfamily member 25): ExTRI2; PMID 22720752
- TP53 (tumor protein p53): ExTRI2 (2 up, 1 down); PMID 18467333, 26993775, 25882843
- TRIM63 (tripartite motif containing 63): ExTRI2; PMID 34435457
- TWIST1 (twist family bHLH transcription factor 1): ExTRI2; PMID 29472550
- UTRN (utrophin): ExTRI2; PMID 33161133
- VCP (valosin containing protein): ExTRI2; PMID 10626893, 29693262
- YWHAZ (tyrosine 3-monooxygenase/tryptophan 5-monooxygenase activation protein zeta): ExTRI2; PMID 34697370
- ZEB1 (zinc finger E-box binding homeobox 1): ExTRI2; PMID 29472550
- ZEB2 (zinc finger E-box binding homeobox 2): ExTRI2; PMID 29472550

Repressed targets (44):
- CBX3 (chromobox 3): ExTRI2; PMID 10664448
- NKX3-1 (NK3 homeobox 1): ExTRI2 (3 up, 2 down); PMID 23478499, 22986532, 23129228
- CBX8 (chromobox 8): ExTRI2; PMID 34253692
- CDH13 (cadherin 13): ExTRI2; PMID 23202547
- PLAG1 (PLAG1 zinc finger): ExTRI2; PMID 22986532
- UHRF1 (ubiquitin like with PHD and ring finger domains 1): ExTRI2; PMID 28394343
- KRT20 (keratin 20): ExTRI2 (0 up, 2 down); PMID 34625423
- ELK1 (ETS transcription factor ELK1): ExTRI2 (1 up, 2 down); PMID 16470303
- SOCS3 (suppressor of cytokine signaling 3): ExTRI2; PMID 32624507
- CTLA4 (cytotoxic T-lymphocyte associated protein 4): ExTRI2; PMID 25096571
- IL2 (interleukin 2): ExTRI2; PMID 25096571
- TNFRSF18 (TNF receptor superfamily member 18): ExTRI2; PMID 25096571
- MAP3K5 (mitogen-activated protein kinase kinase kinase 5): ExTRI2 (0 up, 2 down); PMID 19749799, 36513021
- IL10 (interleukin 10): ExTRI2; PMID 26453516
- GATA3 (GATA binding protein 3): ExTRI2; PMID 29886462
- AR (androgen receptor): ExTRI2 (2 up, 1 down); PMID 20215828, 13679438, 22986532, 34697370
- PRKAA1 (protein kinase AMP-activated catalytic subunit alpha 1): ExTRI2; PMID 34193159
- CDKN1B (cyclin dependent kinase inhibitor 1B): ExTRI2 (0 up, 6 down); PMID 18593906, 26279144, 30370255, 20639905, 21262926
- IL5 (interleukin 5): ExTRI2; PMID 26453516
- CDKN1A (cyclin dependent kinase inhibitor 1A): ExTRI2 (1 up, 3 down); PMID 25121590, 18467333, 30370255, 23142699, 29093516, 29467592, 12431783, 16712793 and 1 more
- BAX (BCL2 associated X, apoptosis regulator): ExTRI2 (0 up, 2 down); PMID 28348080, 32624507, 23814490
- TNFRSF10B (TNF receptor superfamily member 10b): ExTRI2; PMID 30718520
- CRMP1 (collapsin response mediator protein 1): ExTRI2 (1 up, 1 down); PMID 37967691
- DDIT3 (DNA damage inducible transcript 3): ExTRI2; PMID 22080570
- DNM1L (dynamin 1L): ExTRI2; PMID 23530233
- STAT5A (signal transducer and activator of transcription 5A): ExTRI2; PMID 14764533
- CASP3 (caspase 3): ExTRI2 (0 up, 3 down); PMID 32434650, 32624507, 12036885
- PMAIP1 (phorbol-12-myristate-13-acetate-induced protein 1): ExTRI2; PMID 22080570
- ERRFI1 (ERBB receptor feedback inhibitor 1): ExTRI2; PMID 22193779
- MAPK8 (mitogen-activated protein kinase 8): ExTRI2; PMID 36513021
- CDKN2B (cyclin dependent kinase inhibitor 2B): ExTRI2; PMID 23142699
- MAPK14 (mitogen-activated protein kinase 14): ExTRI2; PMID 36513021
- CCNA2 (cyclin A2): ExTRI2; PMID 25040935
- PIM2 (Pim-2 proto-oncogene, serine/threonine kinase): ExTRI2; PMID 7781606
- IFNB1 (interferon beta 1): ExTRI2 (3 up, 1 down); PMID 36446848, 29427062
- DCTN6 (dynactin subunit 6): ExTRI2 (0 up, 5 down); PMID 18593906, 20639905, 26279144, 20663873, 22306408
- IRF4 (interferon regulatory factor 4): ExTRI2 (1 up, 1 down); PMID 32987735, 29535808
- FOXP3 (forkhead box P3): ExTRI2; PMID 29886462, 26934497
- IL2RA (interleukin 2 receptor subunit alpha): ExTRI2; PMID 25096571
- IGFBP5 (insulin like growth factor binding protein 5): ExTRI2; PMID 22986532
- SERPINA1 (serpin family A member 1): ExTRI2; PMID 6965661, 16531799, 3014871, 6976926, 1802786, 1893597
- GBP1 (guanylate binding protein 1): ExTRI2; PMID 37797010
- CCL17 (C-C motif chemokine ligand 17): ExTRI2 (1 up, 1 down); PMID 33307035, 26453516
- CCL20 (C-C motif chemokine ligand 20): ExTRI2; PMID 26453516

Targets with no sign in the literature, given a positive sign by the database's default rules (24):
- ABI2 (abl interactor 2): ExTRI2; PMID 37042842
- CAPZA1 (capping actin protein of muscle Z-line subunit alpha 1): ExTRI2; PMID 32771000
- CCL5 (C-C motif chemokine ligand 5): ExTRI2; PMID 25451079
- CCNB1 (cyclin B1): ExTRI2; PMID 16221667, 22140532
- CDH1 (cadherin 1): ExTRI2; PMID 32619930
- DNMT1 (DNA methyltransferase 1): ExTRI2; PMID 28348080
- ELK3 (ETS transcription factor ELK3): ExTRI2; PMID 33185705
- GATA1 (GATA binding protein 1): ExTRI2; PMID 23495171
- GSK3B (glycogen synthase kinase 3 beta): ExTRI2; PMID 26934497
- HSPA5 (heat shock protein family A (Hsp70) member 5): ExTRI2; PMID 2379586
- IRS1 (insulin receptor substrate 1): ExTRI2; PMID 26956053
- LEF1 (lymphoid enhancer binding factor 1): ExTRI2; PMID 23495171
- MARK3 (microtubule affinity regulating kinase 3): ExTRI2; PMID 15319445
- MLIP (muscular LMNA interacting protein): ExTRI2; PMID 16712793
- NDRG1 (N-myc downstream regulated 1): ExTRI2; PMID 33398037
- NOS3 (nitric oxide synthase 3): ExTRI2; PMID 26598507
- NOTCH1 (notch receptor 1): ExTRI2; PMID 30370255
- NUMA1 (nuclear mitotic apparatus protein 1): ExTRI2; PMID 12111331
- PAX5 (paired box 5): ExTRI2; PMID 23495171
- PTPA (protein phosphatase 2 phosphatase activator): ExTRI2; PMID 16123140
- RP9 (RP9 pre-mRNA splicing factor): ExTRI2; PMID 11591366, 15474994, 10931201
- RPS7 (ribosomal protein S7): ExTRI2; PMID 30247545
- STK11 (serine/threonine kinase 11): ExTRI2; PMID 34193159
- STOML2 (stomatin like 2): ExTRI2; PMID 32346607

Regulator: PIM1 (Pim-1 proto-oncogene, serine/threonine kinase)
